Pathway figure: IGFs in the peripheral nervous system
Paper: Insulin-Like Growth Factors in the Peripheral Nervous System. Kelli A. Sullivan, et al. Endocrinology. 2008 Dec;149(12):5963-5971. PMC2613061, F1
Possible Homo sapiens genes, matched automatically to the figure's text: IGF1R, IGF1, AKT2, MAPK11, IRS2, MAPK12, AKT1, MAPK14, MAPK3, MAPK10, MAPK8, AKT3, IRS1, MAPK9, MAPK13, MAPK1

Caption: IGFs in the peripheral nervous system. A, IGF-I, IGF-II, and IGF-IR play critical roles for the survival, proliferation, and differentiation of sensory and motor neurons as well as skeletal muscles and surrounding Schwann cells. B, Most of the physiological effects of IGFs are mediated by the type I IGF-IR. Upon ligand binding of the IGF-IR, autophosphorylation of its β-subunits occurs, resulting in binding of the major IGF-IR substrates, IRS-1, and IRS-2. Tyrosine phosphorylation of IRS proteins recruits and activates two major downstream signaling pathways of IGF-IR: MAPK pathway mainly for neuronal motility and neurite outgrowth and PI3K/Akt pathway responsible for neuron survival.
